MNXR185513: reaction in the MetaNetX namespace

Reaction: THI5 + 4-amino-2-methyl-5-(phosphooxymethyl)pyrimidine = pyridoxal 5'-phosphate + Protein-Histidines
Not balanced or not checked.

The same reaction in each source database:
- ModelSEED rxn44064: Pyridoxal phosphate + Protein-Histidines = 4-Amino-5-phosphomethyl-2-methylpyrimidine + THI5
